Pttg1 (MGI:MGI:1353578)
GO-CAM causal activity model. Organism: Mus musculus.

Annotated activities:
- Pttg1 has cysteine-type endopeptidase inhibitor activity [direct assay: PMID 14561405]
- Pttg1 acts causally upstream of or within homologous chromosome segregation [direct assay: PMID 14561405]
- Pttg1 acts causally upstream of or within chromosome segregation (occurs in fibroblast) [genetic interaction: PMID 16533945]
- Pttg1 acts causally upstream of or within mitotic sister chromatid cohesion [genetic interaction: PMID 17325031]
Other statements:
- Pttg1 (located in cytoplasm) [direct assay: PMID 17325031]
- Pttg1 (located in nucleus) [direct assay: PMID 17325031]